Type: complex
Organism: Homo sapiens

Curated causal relations that act on it:
1. HCFC1 (Host cell factor 1) up-regulates the activity of [this complex] by binding.
  Evidence (PMID 12670868; Homo sapiens, HeLa cell): Our analysis of HCF-1-associated proteins suggests that a K4 histone H3 HMT complex has been conserved from yeast to humans in both structure and activity: the Set1/Ash2 HMT. The results presented here show that this Set1/Ash2 HMT complex, in mutually exclusive interactions, can associate with HCF-1 bound to the repressive Sin3 HDAC or the transcriptional activator VP16, indicating a diversity of transcriptional regulatory roles.
2. ASH2L (Set1/Ash2 histone methyltransferase complex subunit ASH2) is a component of [this complex].
  Evidence (PMID 12670868; Homo sapiens, HeLa cell): Our analysis of HCF-1-associated proteins suggests that a K4 histone H3 HMT complex has been conserved from yeast to humans in both structure and activity: the Set1/Ash2 HMT. The results presented here show that this Set1/Ash2 HMT complex, in mutually exclusive interactions, can associate with HCF-1 bound to the repressive Sin3 HDAC or the transcriptional activator VP16, indicating a diversity of transcriptional regulatory roles.
3. SETD1A (Histone-lysine N-methyltransferase SETD1A) is a component of [this complex].
  Evidence (PMID 12670868; Homo sapiens, HeLa cell): Our analysis of HCF-1-associated proteins suggests that a K4 histone H3 HMT complex has been conserved from yeast to humans in both structure and activity: the Set1/Ash2 HMT. The results presented here show that this Set1/Ash2 HMT complex, in mutually exclusive interactions, can associate with HCF-1 bound to the repressive Sin3 HDAC or the transcriptional activator VP16, indicating a diversity of transcriptional regulatory roles.
4. WDR5 (WD repeat-containing protein 5) is a component of [this complex].
  Evidence (PMID 12670868; Homo sapiens, HeLa cell): Our analysis of HCF-1-associated proteins suggests that a K4 histone H3 HMT complex has been conserved from yeast to humans in both structure and activity: the Set1/Ash2 HMT. The results presented here show that this Set1/Ash2 HMT complex, in mutually exclusive interactions, can associate with HCF-1 bound to the repressive Sin3 HDAC or the transcriptional activator VP16, indicating a diversity of transcriptional regulatory roles.

Regulated entity: Set1-Ash2 HMT complex
Identifier: SIGNOR-C352
Members: SETD1A, WDR5, ASH2L